Ortholog: transmembrane protein 94
KEGG ortholog K25291
Symbol: TMEM94

[Diseases]
* Syndromic intellectual developmental disorder (H02463)

[Functional classification]
* KEGG Orthology (KO) > Not Included in Pathway or Brite > Unclassified: signaling and cellular processes > Signaling proteins

[Genes in model organisms]
* Homo sapiens (human): TMEM94
* Mus musculus (house mouse): Tmem94
* Drosophila melanogaster (fruit fly): l(2)k05819
* Caenorhabditis elegans (nematode): D1007.15
* Rattus norvegicus (rat): Tmem94
* Danio rerio (zebrafish): tmem94

[Cross-references]
* TC: 3.A.3.2.47

[References]
* Stephen J et al. Bi-allelic TMEM94 Truncating Variants Are Associated with Neurodevelopmental Delay, Congenital Heart Defects, and Distinct Facial Dysmorphism. Am J Hum Genet 103:948-967 (2018) doi:10.1016/j.ajhg.2018.11.001
